Isoniazid
Macaca fascicularis, Comparative Toxicogenomics Database, MeSH D007538

Interactions in context:
- NAT2 protein results in increased metabolism of Isoniazid (PMID 30358977)
